Organism: Mus musculus
Source: MouseCyc (gene list; steps from MetaCyc)

Genes (8): Cyp11a1, Fdx1, Cyp17a1, Hsd3b1, Hsd3b3, Hsd17b7, Hsd17b3, Hsd3b6

Pathway name: biosynthesis of androgens

Identifier: PWY3DJ-8
